Nfasc: innate immunity interactions
Curated in InnateDB. Organism: Mus musculus.

- Tal1 interacts with Nfasc (physical association; Nfasc dna). chromatin immunoprecipitation assay, hematopoietic progenitor cell, hematopoietic cell line, PMID 19346495